Two_Clusters_200nm_clusters_sim-3 (Virtual Cell model, repository ChrisAlexNorman/SynaSim)

cloned from 'Model 2 - two clusters' owned by user Mendonca_et_al_2022
cloned from 'Model 2 - two clusters' owned by user SnFr_project1
cloned from 'Nat_Comm_project' owned by user virtual_synapse
cloned from 'CaM_project_11' owned by user yuliatimka_1_001
cloned from 'CaM_project_7' owned by user Volynski_1_001
cloned from 'CaM_project_6' owned by user yuliatimka_1_001
cloned from 'PCD_004_Gauss_pump1' owned by user Volynski_1_001
cloned from 'PCD_003_NL_pump1' owned by user yuliatimka_1_001
cloned from 'PCD_003_NL_pump1' owned by user Volynski_1_001
cloned from 'PCD_001' owned by user Volynski
cloned from '!Test model 1' owned by user yuliatimka

Compartments: extracellular; cytosol; Membrane

Species
- CaNrCaNrCaCrCaCr [cytosol]: initial (5.41E-9 * CaM1_initial)
- CaEnB2 [cytosol]: initial 16.551
- CaNrCaNrCaCtCr [cytosol]: initial (5.63E-8 * CaM1_initial)
- CaCh01 [Membrane]: initial ((((x ^ 2.0) + ((y - rd) ^ 2.0)) <= (0.03 ^ 2.0)) * (z >= 0.42))
- ATPCa [cytosol]: initial 0.014
- CaCh02 [Membrane]: initial ((((x ^ 2.0) + ((y + rd) ^ 2.0)) <= (0.03 ^ 2.0)) * (z >= 0.42))
- CaEnB1 [cytosol]: initial 10.304
- EnB2 [cytosol]: initial 78.449
- NtNtCtCt [cytosol]: initial (0.996 * CaM1_initial)
- CaNtNrCtCt [cytosol]: initial (4.79E-4 * CaM1_initial)
- NtNtCaCtCr [cytosol]: initial (0.00322 * CaM1_initial)
- pump [Membrane]: initial (z < 0.415)
- NtNtCaCrCaCr [cytosol]: initial (3.09E-4 * CaM1_initial)
- ATP [cytosol]: initial 57.986
- Ca [cytosol]: initial 0.05
- CaNrCaNrCtCt [cytosol]: initial (1.74E-5 * CaM1_initial)
- CaNtNrCaCrCaCr [cytosol]: initial (1.49E-7 * CaM1_initial)
- CaNtNrCaCtCr [cytosol]: initial (1.55E-6 * CaM1_initial)
- EnB1 [cytosol]: initial 84.696
- Ca_extracellular [extracellular]: initial 0
- ntntctct [cytosol]: initial ((0.996 * (((x ^ 2.0) + (y ^ 2.0) + (z ^ 2.0)) >= 0.0841) * (z < 0.245) * mem1 * CaM2_initial) + (0.996 * (z >= 0.245) * mem2 * CaM2_initial))
- Cantnrctct [cytosol]: initial ((4.79E-4 * (((x ^ 2.0) + (y ^ 2.0) + (z ^ 2.0)) >= 0.0841) * (z < 0.245) * mem1 * CaM2_initial) + (4.79E-4 * (z >= 0.245) * mem2 * CaM2_initial))
- ntntCactcr [cytosol]: initial ((0.00322 * (((x ^ 2.0) + (y ^ 2.0) + (z ^ 2.0)) >= 0.0841) * (z < 0.245) * mem1 * CaM2_initial) + (0.00322 * (z >= 0.245) * mem2 * CaM2_initial))
- CanrCanrctct [cytosol]: initial ((1.74E-5 * (((x ^ 2.0) + (y ^ 2.0) + (z ^ 2.0)) >= 0.0841) * (z < 0.245) * mem1 * CaM2_initial) + (1.74E-5 * (z >= 0.245) * mem2 * CaM2_initial))
- CantnrCactcr [cytosol]: initial ((1.55E-6 * (((x ^ 2.0) + (y ^ 2.0) + (z ^ 2.0)) >= 0.0841) * (z < 0.245) * mem1 * CaM2_initial) + (1.55E-6 * (z >= 0.245) * mem2 * CaM2_initial))
- ntntCacrCacr [cytosol]: initial ((3.09E-4 * (((x ^ 2.0) + (y ^ 2.0) + (z ^ 2.0)) >= 0.0841) * (z < 0.245) * mem1 * CaM2_initial) + (3.09E-4 * (z >= 0.245) * mem2 * CaM2_initial))
- CanrCanrCactcr [cytosol]: initial ((5.63E-8 * (((x ^ 2.0) + (y ^ 2.0) + (z ^ 2.0)) >= 0.0841) * (z < 0.245) * mem1 * CaM2_initial) + (5.63E-8 * (z >= 0.245) * mem2 * CaM2_initial))
- CantnrCacrCacr [cytosol]: initial ((1.49E-7 * (((x ^ 2.0) + (y ^ 2.0) + (z ^ 2.0)) >= 0.0841) * (z < 0.245) * mem1 * CaM2_initial) + (1.49E-7 * (z >= 0.245) * mem2 * CaM2_initial))
- CanrCanrCacrCacr [cytosol]: initial ((5.41E-9 * (((x ^ 2.0) + (y ^ 2.0) + (z ^ 2.0)) >= 0.0841) * (z < 0.245) * mem1 * CaM2_initial) + (5.41E-9 * mem2 * CaM2_initial * (z >= 0.245)))

Reactions
1. EnB2 reaction: EnB2 [cytosol] + Ca [cytosol] <=> CaEnB2 [cytosol]
   rate = (((Kf * EnB2) * Ca) - (Kr * CaEnB2))
   with Kf = 11 s-1.uM-1, Kr = 2.607 s-1
   in cytosol
2. (ddd): CaNtNrCaCtCr [cytosol] + Ca [cytosol] <=> CaNtNrCaCrCaCr [cytosol]
   rate = (((Kf * CaNtNrCaCtCr) * Ca) - (Kr * CaNtNrCaCrCaCr))
   with Kf = 25 s-1.uM-1, Kr = 13 s-1
   in cytosol
3. (aaa): NtNtCaCrCaCr [cytosol] + Ca [cytosol] <=> CaNtNrCaCrCaCr [cytosol]
   rate = (((Kf * NtNtCaCrCaCr) * Ca) - (Kr * CaNtNrCaCrCaCr))
   with Kf = 1540 s-1.uM-1, Kr = 160000 s-1
   in cytosol
4. (bb): CaNtNrCtCt [cytosol] + Ca [cytosol] <=> CaNrCaNrCtCt [cytosol]
   rate = (((Kf * CaNtNrCtCt) * Ca) - (Kr * CaNrCaNrCtCt))
   with Kf = 32000 s-1.uM-1, Kr = 44000 s-1
   in cytosol
5. (dd): NtNtCaCtCr [cytosol] + Ca [cytosol] <=> NtNtCaCrCaCr [cytosol]
   rate = (((Kf * NtNtCaCtCr) * Ca) - (Kr * NtNtCaCrCaCr))
   with Kf = 25 s-1.uM-1, Kr = 13 s-1
   in cytosol
6. (bbb): CaNtNrCaCtCr [cytosol] + Ca [cytosol] <=> CaNrCaNrCaCtCr [cytosol]
   rate = (((Kf * CaNtNrCaCtCr) * Ca) - (Kr * CaNrCaNrCaCtCr))
   with Kf = 32000 s-1.uM-1, Kr = 44000 s-1
   in cytosol
7. (dddd): Ca [cytosol] + CaNrCaNrCaCtCr [cytosol] <=> CaNrCaNrCaCrCaCr [cytosol]
   rate = (((Kf * Ca) * CaNrCaNrCaCtCr) - (Kr * CaNrCaNrCaCrCaCr))
   with Kf = 25 s-1.uM-1, Kr = 13 s-1
   in cytosol
8. (A): ntntctct [cytosol] + Ca [cytosol] <=> Cantnrctct [cytosol]
   rate = (((Kf * ntntctct) * Ca) - (Kr * Cantnrctct))
   with Kf = 1540 s-1.uM-1, Kr = 160000 s-1
   in cytosol
9. (cc): Ca [cytosol] + CaNtNrCtCt [cytosol] <=> CaNtNrCaCtCr [cytosol]
   rate = (((Kf * Ca) * CaNtNrCtCt) - (Kr * CaNtNrCaCtCr))
   with Kf = 168 s-1.uM-1, Kr = 2600 s-1
   in cytosol
10. (a): NtNtCtCt [cytosol] + Ca [cytosol] <=> CaNtNrCtCt [cytosol]
   rate = (((Kf * NtNtCtCt) * Ca) - (Kr * CaNtNrCtCt))
   with Kf = 1540 s-1.uM-1, Kr = 160000 s-1
   in cytosol
11. (C): ntntctct [cytosol] + Ca [cytosol] <=> ntntCactcr [cytosol]
   rate = (((Kf * ntntctct) * Ca) - (Kr * ntntCactcr))
   with Kf = 168 s-1.uM-1, Kr = 2600 s-1
   in cytosol
12. (CCC): CanrCanrctct [cytosol] + Ca [cytosol] <=> CanrCanrCactcr [cytosol]
   rate = (((Kf * CanrCanrctct) * Ca) - (Kr * CanrCanrCactcr))
   with Kf = 168 s-1.uM-1, Kr = 2600 s-1
   in cytosol
13. (BB): Ca [cytosol] + Cantnrctct [cytosol] <=> CanrCanrctct [cytosol]
   rate = (((Kf * Ca) * Cantnrctct) - (Kr * CanrCanrctct))
   with Kf = 32000 s-1.uM-1, Kr = 44000 s-1
   in cytosol
14. (CC): Ca [cytosol] + Cantnrctct [cytosol] <=> CantnrCactcr [cytosol]
   rate = (((Kf * Ca) * Cantnrctct) - (Kr * CantnrCactcr))
   with Kf = 168 s-1.uM-1, Kr = 2600 s-1
   in cytosol
15. (BBB): CantnrCactcr [cytosol] + Ca [cytosol] <=> CanrCanrCactcr [cytosol]
   rate = (((Kf * CantnrCactcr) * Ca) - (Kr * CanrCanrCactcr))
   with Kf = 32000 s-1.uM-1, Kr = 44000 s-1
   in cytosol
16. (DDD): CantnrCactcr [cytosol] + Ca [cytosol] <=> CantnrCacrCacr [cytosol]
   rate = (((Kf * CantnrCactcr) * Ca) - (Kr * CantnrCacrCacr))
   with Kf = 25 s-1.uM-1, Kr = 13 s-1
   in cytosol
17. (AAA): ntntCacrCacr [cytosol] + Ca [cytosol] <=> CantnrCacrCacr [cytosol]
   rate = (((Kf * ntntCacrCacr) * Ca) - (Kr * CantnrCacrCacr))
   with Kf = 1540 s-1.uM-1, Kr = 160000 s-1
   in cytosol
18. (BBBB): CantnrCacrCacr [cytosol] + Ca [cytosol] <=> CanrCanrCacrCacr [cytosol]
   rate = (((Kf * CantnrCacrCacr) * Ca) - (Kr * CanrCanrCacrCacr))
   with Kf = 32000 s-1.uM-1, Kr = 44000 s-1
   in cytosol
19. r2: ntntCacrCacr [cytosol] <=> NtNtCaCrCaCr [cytosol]
   rate = ((Kf * ntntCacrCacr) - (Kr * NtNtCaCrCaCr))
   with Kf = 1e+06 s-1, Kr = 0 s-1
   in cytosol
20. (ccc): Ca [cytosol] + CaNrCaNrCtCt [cytosol] <=> CaNrCaNrCaCtCr [cytosol]
   rate = (((Kf * Ca) * CaNrCaNrCtCt) - (Kr * CaNrCaNrCaCtCr))
   with Kf = 168 s-1.uM-1, Kr = 2600 s-1
   in cytosol
21. EnB1 reaction: EnB1 [cytosol] + Ca [cytosol] <=> CaEnB1 [cytosol]
   rate = (((Kf * EnB1) * Ca) - (Kr * CaEnB1))
   with Kf = 87 s-1.uM-1, Kr = 35.757 s-1
   in cytosol
22. (bbbb): Ca [cytosol] + CaNtNrCaCrCaCr [cytosol] <=> CaNrCaNrCaCrCaCr [cytosol]
   rate = (((Kf * Ca) * CaNtNrCaCrCaCr) - (Kr * CaNrCaNrCaCrCaCr))
   with Kf = 32000 s-1.uM-1, Kr = 44000 s-1
   in cytosol
23. (c): NtNtCtCt [cytosol] + Ca [cytosol] <=> NtNtCaCtCr [cytosol]
   rate = (((Kf * NtNtCtCt) * Ca) - (Kr * NtNtCaCtCr))
   with Kf = 168 s-1.uM-1, Kr = 2600 s-1
   in cytosol
24. (aa): NtNtCaCtCr [cytosol] + Ca [cytosol] <=> CaNtNrCaCtCr [cytosol]
   rate = (((Kf * NtNtCaCtCr) * Ca) - (Kr * CaNtNrCaCtCr))
   with Kf = 1540 s-1.uM-1, Kr = 160000 s-1
   in cytosol
25. (AA): ntntCactcr [cytosol] + Ca [cytosol] <=> CantnrCactcr [cytosol]
   rate = (((Kf * ntntCactcr) * Ca) - (Kr * CantnrCactcr))
   with Kf = 1540 s-1.uM-1, Kr = 160000 s-1
   in cytosol
26. (DD): ntntCactcr [cytosol] + Ca [cytosol] <=> ntntCacrCacr [cytosol]
   rate = (((Kf * ntntCactcr) * Ca) - (Kr * ntntCacrCacr))
   with Kf = 25 s-1.uM-1, Kr = 13 s-1
   in cytosol
27. r0: CanrCanrCacrCacr [cytosol] <=> CaNrCaNrCaCrCaCr [cytosol]
   rate = ((Kf * CanrCanrCacrCacr) - (Kr * CaNrCaNrCaCrCaCr))
   with Kf = 1e+06 s-1, Kr = 0 s-1
   in cytosol
28. r1: CantnrCacrCacr [cytosol] <=> CaNtNrCaCrCaCr [cytosol]
   rate = ((Kf * CantnrCacrCacr) - (Kr * CaNtNrCaCrCaCr))
   with Kf = 1e+06 s-1, Kr = 0 s-1
   in cytosol
29. Ca to ATP binding: Ca [cytosol] + ATP [cytosol] <=> ATPCa [cytosol]
   rate = (((Kf * Ca) * ATP) - (Kr * ATPCa))
   with Kf = 500 s-1.uM-1, Kr = 100000 s-1
   in cytosol
30. (DDDD): CanrCanrCactcr [cytosol] + Ca [cytosol] <=> CanrCanrCacrCacr [cytosol]
   rate = (((Kf * CanrCanrCactcr) * Ca) - (Kr * CanrCanrCacrCacr))
   with Kf = 25 s-1.uM-1, Kr = 13 s-1
   in cytosol
31. Ca_Channel2: Ca_extracellular [extracellular] <=> Ca [cytosol]
   modifier: CaCh02 [Membrane] (raises the rate)
   rate = (CaCh02 * (N * a * exp( - (0.5 * ((log(((1.0E-10 + t) / x0)) / b) ^ 2.0))) / (2.0 * F * Scluster) / (1.0E-10 + t)))
   with a = 0.00249002, b = 0.236808, x0 = 0.000841001, Scluster = 0.0032 um2
   in Membrane
32. Ca_Channel1: Ca_extracellular [extracellular] <=> Ca [cytosol]
   modifier: CaCh01 [Membrane]
   rate = (CaCh01 * (N * a * exp( - (0.5 * ((log(((1.0E-10 + t) / x0)) / b) ^ 2.0))) / (2.0 * F * Scluster) / (1.0E-10 + t)))
   with a = 0.00162578, b = 0.117073, x0 = 0.000708875, Scluster = 0.0032 um2
   in Membrane
33. Membrane Extrusion pump: Ca_extracellular [extracellular] <=> Ca [cytosol]
   modifier: pump [Membrane] (raises the rate)
   rate = - (pump * beta * krem * (Ca - Ca_rest) / adjust)
   with Ca_rest = 0.05 uM
   in Membrane

Parameters
d = 0.005 um; N = 1e+09 1; F = 96485.3 1; Ca_rest = 0.05 uM; Charge = 7.539e-05 1; h = 0.04 um; krem = 1500 s-1; beta = 0.089 um; adjust = 1 molecules.um-2; tmax = 0.0008125 s; A0 = 234730 1; sigma = 0.0001452 s
V0 = 0.122088 um3; CaM1_initial = 100 uM; CaM2_initial = 0 uM; deltAP = 0.02 s; q1 = 0 s; q2 = 0.02 s; mem1 = 1 1; mem2 = 1 1; rd = 0.06 uM